Caption: (A) Regulation of the subcellular localization and activity of Mss4 and its role in the cell wall integrity pathway. Nucleocytoplasmic shuttling of Mss4 depends on Kap123 and Bcp1, whereas its recruitment to the plasma membrane involves phosphorylation by the casein kinase I isoforms Yck1 and Yck2. At the plasma membrane Mss4 acts downstream of the PtdIns 4-kinase Stt4 and upstream of the Rho GEF Rom2, which directly binds to PtdIns[,]P2 generated by Mss4. In concert with one of the cell surface sensors that function in cell wall integrity sensing such as Wsc1, Rom2 stimulates nucleotide exchange on Rho1, which in turn activates the β-1,3-glucan synthase Fks1. Another effector of activated Rho1-GTP is the serine/threonine kinase Pkc1, which serves as an upstream activator of the Slt2/Mpk1 MAP kinase cascade. Ultimately this signaling cascade leads to changes in the transcriptional output of a number of genes including FKS1. (B) Model for the regulation of the actin cytoskeleton by Mss4. Slm1 and Slm2 directly bind PtdIns[,]P2 generated by Mss4 at the plasma membrane, which is itself stimulated by the input of Cmd1. Furthermore, both proteins are subject to phosphorylation by Tor2, a component of the multisubunit TORC2 complex. Both inputs, phosphorylation by TORC2 and PtdIns[,]P2 binding are required for proper localization of Slm1/2 to the plasma membrane and the regulation of the actin cytoskeleton. Other downstream effectors of Mss4 that regulate the polarization of the actin cytoskeleton include the protein kinase Pkc1 and the formin Bni1.
Paper: Synthesis and Function of Membrane Phosphoinositides in Budding Yeast, Saccharomyces cerevisiae. Thomas Strahl, et al. Biochim Biophys Acta. ;1771(3):353-404. PMC1868553, F10a
Pathway figure: Synthesis and Function of Membrane Phosphoinositides in Budding Yeast, Saccharomyces cerevisiae
